Chlorzoxazone
Oryctolagus cuniculus, Comparative Toxicogenomics Database, MeSH D002753

Interactions in context:
- CYP2E1 protein results in increased hydroxylation of Chlorzoxazone (PMID 21600194)
- Pyrazoles inhibits the reaction [CYP2E1 protein results in increased hydroxylation of Chlorzoxazone] (PMID 21600194)
